OATP1B3
Class: transporter
Family: SLCO family of organic anion transporting polypeptides
Genes: human SLCO1B3

Ligands:
1. Approved drug: cyclosporin A (inhibitor, inhibition, non-selective; pIC50 6.1; human; PMID 17496208, 22541068)
2. Approved drug: gemfibrozil (inhibitor, inhibition, non-selective; human)
3. Approved drug: rifampicin (inhibitor, inhibition, non-selective; pIC50 5.8; human; PMID 17496208, 22541068)
4. Approved drug: rifamycin SV (inhibitor, inhibition, non-selective; human)
5. Approved drug: sildenafil (inhibitor, inhibition, non-selective; pIC50 6.1; human; PMID 17496208)
6. glycyrrhizin (inhibitor, inhibition, non-selective; human)
7. sarsagenin (inhibitor, inhibition; pKi 7.1; human; PMID 23571415)
8. [3H]BSP (non-selective; human)
9. [3H]CCK-8 (human, mouse, rat) (non-selective; human)
10. [3H]estradiol-17β-glucuronide (non-selective; human)